Fatty acid biosynthesis in Corynebacterium tuberculostearicum
Subsystem of Corynebacterium tuberculostearicum strain DSM 44922 (BioModels MODEL2407310001), a genome-scale metabolic model of Corynebacterium tuberculostearicum. It holds 2 reactions and 3 genes.
The model assigns no subsystems; reactions are grouped by the KEGG pathway of their KEGG reaction, so a group may be only a fragment of its pathway.

- ATP + CoA + Hexadecanoate (n-C16:0) -> AMP + Palmitoyl-CoA (n-C16:0CoA) + Diphosphate in the cytosol. Fatty acid  CoA ligase  hexadecanoate (EC 6.2.1.3), encoded by WP_179387323.1 or WP_179387324.1.
- Acetyl-CoA + ATP + Bicarbonate -> ADP + Malonyl CoA + Phosphate in the cytosol. Acetyl-CoA carboxylase (EC 6.4.1.2), encoded by rsmD [WP_005327804_1].